# (Gal)1 (GalNAc)1 (Glc)1 (Neu5Ac)1 (P)1
KEGG glycan G10351

[Properties]
* Mass: 916.7
* Composition: (Gal)1 (GalNAc)1 (Glc)1 (Neu5Ac)1 (P)1

[Cross-references]
* CCSD
* GlyTouCan: G79389NT
* JCGGDB: JCGG-STR004355
